MNXR130225: 3alpha-hydroxysteroid 3-dehydrogenase (Si-specific)

Reaction: 7alpha,12alpha-dihydroxy-5beta-cholan-3-one-24-oic acid + NADPH = NADP(+) + ursodeoxycholate
Not balanced or not checked.
Compounds:
- 7alpha,12alpha-dihydroxy-5beta-cholan-3-one-24-oic acid (MNXM166690; sabiorkM:26158)
- NADPH (MNXM738702; chebi:57783), C21H26N7O17P3, charge -4, SMILES NC(=O)C1=CN([C@@H]2O[C@H](COP(=O)([O-])OP(=O)([O-])OC[C@H]3O[C@@H](N4C=NC5=C4N=CN=C5N)[C@H](OP(=O)([O-])[O-])[C@@H]3O)[C@@H](O)[C@H]2O)C=CC1
- NADP(+) (MNXM5; chebi:58349), C21H25N7O17P3, charge -3, SMILES NC(=O)C1=CC=C[N+]([C@@H]2O[C@H](COP(=O)([O-])OP(=O)([O-])OC[C@H]3O[C@@H](N4C=NC5=C4N=CN=C5N)[C@H](OP(=O)([O-])[O-])[C@@H]3O)[C@@H](O)[C@H]2O)=C1
- ursodeoxycholate (MNXM728837; chebi:78604), C24H39O4, charge -1, SMILES C[C@H](CCC(=O)[O-])[C@H]1CC[C@H]2[C@@H]3[C@@H](O)C[C@@H]4C[C@H](O)CC[C@]4(C)[C@H]3CC[C@]12C
EC numbers: 1.1.1.50 (3alpha-hydroxysteroid 3-dehydrogenase (Si-specific))

The same reaction in each source database:
- SABIO-RK 11028: NADP+ + Ursodiol = H+ + NADPH + 7alpha,12alpha-dihydroxy-5beta-cholan-3-one-24-oic acid
